Viral proteins manipulate DDR signaling pathways to promote viral propagation
Interplay Between KSHV and the Host DNA Damage Response. Eriko Ohsaki, et al. Front Cell Infect Microbiol. 2020;10:604351. PMC7793933, F2

Viral proteins manipulate DDR signaling pathways to promote viral propagation. During infection, aberrant DNA structures or DNA damages caused by virus replication are recognized by DDR sensors/transducers as host defense mechanisms. On the other hand, viral proteins such as LANA, v-cyc, and ORF36 activate DDR proteins to modulate the cell cycle in the S-phase to promote viral replication. Since apoptosis decreases the opportunity for viral propagation, many viral proteins such as LANA, vIRF1, and vFLIP inhibit apoptosis and promote cell survival. The activation of the apoptotic pathway following the DDR occurs via p53, but because viral proteins deregulate this pathway, the risk of tumorigenesis is increased.
